Caption: Overview of the coenzyme Q biosynthetic pathway. The key step in the pathway is the condensation reaction of the polyisoprenoid side-chain from the mevalonate pathway with 4-hydroxybenzoate, which is the product of a separate multi-step pathway starting from the precursors tyrosine or phenylalanine. Since these precursors are in excess compared to the polyisoprenoids, the rate of ubiquinol synthesis is determined by the availability of the polyisoprenoid: the conversion of Farnesyl-PP to polyprenyl-pp that is catalyzed by enzyme trans-prenyl transferase is the rate limiting step in the synthesis of ubiquinol. Ubiquinol consists of a modified benzoquinone ring attached to hydrophobic isoprenyl tail that contains 6-10 isoprenyl units depending on species. Doted lines represent additional enzymatic steps in the pathway.
Paper: The mevalonate pathway in C. Elegans. Manish Rauthan, et al. Lipids Health Dis. 2011;10:243-243. PMC3274489, F2
Pathway figure: Overview of the coenzyme Q biosynthetic pathway
